Pathway figure: Hypothesis mechanism of X5 in response to high-salinity treatment
Paper: Analysis of Hyperosmotic Tolerance Mechanisms in Gracilariopsis lemaneiformis Based on Weighted Co-Expression Network Analysis. Baoheng Xiao, et al. Genes (Basel). 2024 Jun;15(6). PMC11203144, F10

Caption: Hypothesis mechanism of X5 in response to high-salinity treatment. Note: The metabolic pathways in the figure are, from left to right, the proteasome pathway and photosynthetic carbon fixation. The heatmap labeled next to the gene names in the figure is the expression of that gene. The heatmap represents samples X5-30, X5-45, and X5-60 from left to right. The black arrows in the figure represent the direction of metabolism. The red arrows indicate that the nearby genes are upregulated or the metabolic pathway is more active
